One subsystem of iLF82_1304, a genome-scale metabolic model of Escherichia coli LF82: 174 reactions and 152 genes.

1. Arabinose-5-phosphate isomerase, EC 5.3.1.13
   D-Ribulose 5-phosphate ⇌ D-Arabinose 5-phosphate  (cytosol)
   Genes: kdsD or gutQ

2. Alpha-amylase
   1,4-alpha-D-glucan → Maltohexaose  (cytosol)
   Genes: amyA

3. Amylomaltase (maltohexaose), EC 2.4.1.25
   Maltose + Maltohexaose → D-Glucose + Maltoheptaose  (cytosol)
   Genes: malQ

4. D-glucose O-acetyltransferase, EC 2.3.1.79
   Acetyl-CoA + D-Glucose ⇌ 6-Acetyl-D-glucose + CoA  (cytosol)
   Genes: maa

5. Xylose isomerase, EC 5.3.1.5
   D-Glucose ⇌ D-Fructose  (cytosol)
   Genes: xylA

6. Hexokinase (D-fructose:ATP), EC 2.7.1.1, 2.7.1.4
   ATP + D-Fructose → ADP + D-Fructose 6-phosphate + H+  (cytosol)
   Genes: mak

7. Allulose 6-phosphate epimerase, EC 5.1.3.-
   Allulose 6-phosphate ⇌ D-Fructose 6-phosphate  (cytosol)
   Genes: alsE

8. D-fructose 6-phosphate phosphatase
   D-Fructose 6-phosphate + H2O → D-Fructose + Phosphate  (cytosol)
   Genes: ybiV

9. Mannitol-1-phosphate 5-dehydrogenase, EC 1.1.1.17
   D-Mannitol 1-phosphate + NAD+ ⇌ D-Fructose 6-phosphate + H+ + NADH  (cytosol)
   Genes: mtlD

10. Mannose-6-phosphate isomerase, EC 5.3.1.8
   D-Mannose 6-phosphate ⇌ D-Fructose 6-phosphate  (cytosol)
   Genes: manA

11. Sorbitol-6-phosphate dehydrogenase, EC 1.1.1.140
   NAD+ + D-Sorbitol 6-phosphate ⇌ D-Fructose 6-phosphate + H+ + NADH  (cytosol)
   Genes: srlD

12. Maltodextrin glucosidase (maltoheptaose), EC 3.2.1.20
   H2O + Maltoheptaose → D-Glucose + Maltohexaose  (cytosol)
   Genes: malZ

13. Maltodextrin glucosidase (maltohexaose), EC 3.2.1.20
   H2O + Maltohexaose → D-Glucose + Maltopentaose  (cytosol)
   Genes: malZ

14. Amylomaltase (maltopentaose), EC 2.4.1.25
   Maltose + Maltopentaose → D-Glucose + Maltohexaose  (cytosol)
   Genes: malQ

15. Maltodextrin phosphorylase (maltohexaose), EC 2.4.1.1
   Maltohexaose + Phosphate ⇌ D-Glucose 1-phosphate + Maltopentaose  (cytosol)
   Genes: malP

16. Maltodextrin phosphorylase (maltopentaose), EC 2.4.1.1
   Maltopentaose + Phosphate ⇌ D-Glucose 1-phosphate + Maltotetraose  (cytosol)
   Genes: malP

17. Maltodextrin phosphorylase (maltoheptaose), EC 2.4.1.1
   Maltoheptaose + Phosphate ⇌ D-Glucose 1-phosphate + Maltohexaose  (cytosol)
   Genes: malP

18. UDPglucose--hexose-1-phosphate uridylyltransferase, EC 2.7.7.12
   Alpha-D-Galactose 1-phosphate + UDPglucose ⇌ D-Glucose 1-phosphate + UDPgalactose  (cytosol)
   Genes: galT

19. Phosphoglucomutase, EC 5.4.2.2, 5.4.2.8, 5.4.2.5
   D-Glucose 1-phosphate ⇌ D-Glucose 6-phosphate  (cytosol)
   Genes: pgm

20. Alpha,alpha-trehalose-phosphate synthase (UDP-forming), EC 2.4.1.15
   D-Glucose 6-phosphate + UDPglucose → H+ + Alpha,alpha'-Trehalose 6-phosphate + UDP  (cytosol)
   Genes: otsA

21. Trehalose-6-phosphate hydrolase, EC 3.2.1.93, 3.2.1.122
   H2O + Alpha,alpha'-Trehalose 6-phosphate → D-Glucose 6-phosphate + D-Glucose  (cytosol)
   Genes: treC

22. Trehalose-phosphatase, EC 3.1.3.12
   H2O + Alpha,alpha'-Trehalose 6-phosphate → Phosphate + Trehalose  (cytosol)
   Genes: otsB

23. Alpha,alpha-trehalase, EC 3.2.1.28
   H2O + Trehalose → 2 D-Glucose  (cytosol)
   Genes: treF

24. UDPglucose 4-epimerase, EC 5.1.3.2
   UDPglucose ⇌ UDPgalactose  (cytosol)
   Genes: galE

25. Amylomaltase (maltotetraose), EC 2.4.1.25
   Maltose + Maltotetraose → D-Glucose + Maltopentaose  (cytosol)
   Genes: malQ

26. Maltodextrin glucosidase (maltopentaose), EC 3.2.1.20, 3.2.1.74
   H2O + Maltopentaose → D-Glucose + Maltotetraose  (cytosol)
   Genes: malZ

27. Maltodextrin glucosidase (maltotetraose)
   H2O + Maltotetraose → D-Glucose + Maltotriose  (cytosol)
   Genes: malZ

28. Amylomaltase (maltotriose), EC 2.4.1.25
   Maltose + Maltotriose → D-Glucose + Maltotetraose  (cytosol)
   Genes: malQ

29. Maltodextrin glucosidase (maltotriose), EC 3.2.1.20
   H2O + Maltotriose → D-Glucose + Maltose  (cytosol)
   Genes: malZ

30. Maltose O-acetyltransferase, EC 2.3.1.79
   Acetyl-CoA + Maltose ⇌ Acetyl-maltose + CoA  (cytosol)
   Genes: maa

31. Alpha-amylase (periplasm)
   1,4-alpha-D-glucan → Maltohexaose  (periplasm)
   Genes: malS

32. Arbutin 6-phosphate glucohydrolase, EC 3.2.1.86
   Arbutin 6-phosphate + H2O → D-Glucose 6-phosphate + Hydroquinone  (cytosol)
   Genes: bglA

33. Acetyl-CoA:acetoacetyl-CoA transferase, EC 2.8.3.9, 2.8.3.8
   Acetoacetate + Acetyl-CoA → Acetoacetyl-CoA + Acetate  (cytosol)
   Genes: atoD and atoA

34. N-acetylmuramate 6-phosphate hydrolase, EC 4.2.1.126
   N-acetylmuramate 6-phosphate + H2O → N-Acetyl-D-glucosamine 6-phosphate + D-Lactate  (cytosol)
   Genes: murQ

35. N-acetylglucosamine-6-phosphate deacetylase, EC 3.5.1.25
   N-Acetyl-D-glucosamine 6-phosphate + H2O → Acetate + D-Glucosamine 6-phosphate  (cytosol)
   Genes: nagA

36. Glucosamine-6-phosphate deaminase, EC 3.5.99.6
   D-Glucosamine 6-phosphate + H2O → D-Fructose 6-phosphate + Ammonium  (cytosol)
   Genes: nagB

37. N-acetylmannosamine 6-phosphate epimerase, EC 5.1.3.9
   N-Acetyl-D-mannosamine 6-phosphate ⇌ N-Acetyl-D-glucosamine 6-phosphate  (cytosol)
   Genes: nanE

38. N-Acetylneuraminate lyase, EC 4.1.3.3
   N-Acetylneuraminate → N-Acetyl-D-mannosamine + Pyruvate  (cytosol)
   Genes: nanA

39. N-acetyl-D-mannosamine kinase, EC 2.7.1.60
   N-Acetyl-D-mannosamine + ATP → N-Acetyl-D-mannosamine 6-phosphate + ADP + H+  (cytosol)
   Genes: nanK

40. 2-dehydro-3-deoxy-6-phosphogalactonate aldolase, EC 4.1.2.21, 4.1.2.55
   2-Dehydro-3-deoxy-D-galactonate 6-phosphate ⇌ Glyceraldehyde 3-phosphate + Pyruvate  (cytosol)
   Genes: dgoA

41. Tagatose-bisphosphate aldolase, EC 4.1.2.40
   D-Tagatose 1,6-biphosphate ⇌ Dihydroxyacetone phosphate + Glyceraldehyde 3-phosphate  (cytosol)
   Genes: (kbaZ and kbaY) or (gatZ and gatY)

42. L-fuculose 1-phosphate aldolase, EC 4.1.2.17
   L-Fuculose 1-phosphate ⇌ Dihydroxyacetone phosphate + L-Lactaldehyde  (cytosol)
   Genes: ygbL or fucA

43. Glycerol-3-phosphate dehydrogenase (NADP), EC 1.1.1.94
   Glycerol 3-phosphate + NADP+ ⇌ Dihydroxyacetone phosphate + H+ + NADPH  (cytosol)
   Genes: gpsA

44. Rhamnulose-1-phosphate aldolase, EC 4.1.2.19
   L-Rhamnulose 1-phosphate ⇌ Dihydroxyacetone phosphate + L-Lactaldehyde  (cytosol)
   Genes: rhad

45. Lactaldehyde dehydrogenase, EC 1.2.1.22
   H2O + L-Lactaldehyde + NAD+ → 2 H+ + L-Lactate + NADH  (cytosol)
   Genes: aldA

46. Lacaldehyde reductase (S-propane-1,2-diol forming), EC 1.1.1.77
   H+ + L-Lactaldehyde + NADH ⇌ (S)-Propane-1,2-diol + NAD+  (cytosol)
   Genes: fucO

47. S-Propane-1,2-diol facilitated transport
   (S)-Propane-1,2-diol [extracellular space] ⇌ (S)-Propane-1,2-diol [cytosol]
   Genes: LF82_330

48. Propanediol dehydratase, EC 4.2.1.28
   (S)-Propane-1,2-diol → H2O + Propanal  (cytosol)
   Genes: LF82_333 and LF82_332 and LF82_334

49. Aldehyde dehydrogenase (propanal, NADP)
   H2O + NADP+ + Propanal → 2 H+ + NADPH + Propionate (n-C3:0)  (cytosol)
   Genes: aldB

50. Acetate-CoA ligase (ADP-forming), EC 6.2.1.13
   ATP + CoA + Propionate (n-C3:0) → ADP + Phosphate + Propanoyl-CoA  (cytosol)
   Genes: acs

51. 2-methylcitrate synthase, EC 2.3.3.5
   H2O + Oxaloacetate + Propanoyl-CoA → 2-Methylcitrate + CoA + H+  (cytosol)
   Genes: prpC

52. 2-methylcitrate dehydratase, EC 4.2.1.79
   2-Methylcitrate → Cis-2-Methylaconitate + H2O  (cytosol)
   Genes: prpD

53. 2-methylisocitrate dehydratase, EC 4.2.1.99
   Cis-2-Methylaconitate + H2O ⇌ Methylisocitrate  (cytosol)
   Genes: acnB

54. Methylisocitrate lyase, EC 4.1.3.30
   Methylisocitrate ⇌ Pyruvate + Succinate  (cytosol)
   Genes: prpB

55. Propanoyl-CoA: succinate CoA-transferase, EC 2.8.3.1
   Propanoyl-CoA + Succinate → Propionate (n-C3:0) + Succinyl-CoA  (cytosol)
   Genes: LF82_453

56. Propionate kinase, EC 2.7.2.15
   ADP + Propanoyl phosphate ⇌ ATP + Propionate (n-C3:0)  (cytosol)
   Genes: tdcD

57. Methylmalonyl-CoA mutase
   Succinyl-CoA → (S)-Methylmalonyl-CoA  (cytosol)
   Genes: LF82_453

58. Methylmalonyl-CoA mutase, EC 5.4.99.2
   Succinyl-CoA → (R)-Methylmalonyl-CoA  (cytosol)
   Genes: LF82_453

59. Phosphate acetyltransferase, EC 2.3.1.8, 2.3.1.222
   Phosphate + Propanoyl-CoA → CoA + Propanoyl phosphate  (cytosol)
   Genes: pta

60. Adenosine hydrolase, EC 3.2.2.8, 3.2.2.7, 3.2.2.1
   Adenosine + H2O → Adenine + D-Ribose  (cytosol)
   Genes: rihC

61. Ribokinase, EC 2.7.1.15
   ATP + D-Ribose → ADP + H+ + Alpha-D-Ribose 5-phosphate  (cytosol)
   Genes: rbsK

62. Phosphopentomutase, EC 5.4.2.7, 5.4.2.2
   Alpha-D-Ribose 1-phosphate ⇌ Alpha-D-Ribose 5-phosphate  (cytosol)
   Genes: yhfW or deoB

63. Ribose 5-phosphate phosphatase
   H2O + Alpha-D-Ribose 5-phosphate → Phosphate + D-Ribose  (cytosol)
   Genes: ybiV

64. Allantoate amidohydrolase, EC 3.5.3.9
   Allantoate + 2 H2O + 2 H+ → CO2 + 2 Ammonium + (-)-Ureidoglycolate  (cytosol)
   Genes: allC

65. Ureidoglycolate dehydrogenase, EC 1.1.1.154, 1.1.1.350
   NAD+ + (-)-Ureidoglycolate → H+ + NADH + Oxalureate  (cytosol)
   Genes: allD

66. Alcohol dehydrogenase (glycerol), EC 1.1.1.72, 1.1.1.21
   D-Glyceraldehyde + H+ + NADH ⇌ Glycerol + NAD+  (cytosol)
   Genes: frmA

67. Glycerol dehydrogenase, EC 1.1.1.6
   Glycerol + NAD+ → Dihydroxyacetone + H+ + NADH  (cytosol)
   Genes: gldA

68. Dihydroxyacetone phosphotransferase, EC 2.7.1.121
   Dihydroxyacetone + Phosphoenolpyruvate → Dihydroxyacetone phosphate + Pyruvate  (cytosol)
   Genes: dhaK and dhal and dhaM and ptsH and ptsI

69. Glycerol kinase, EC 2.7.1.30
   ATP + Glycerol → ADP + Glycerol 3-phosphate + H+  (cytosol)
   Genes: glpK

70. Glycerol-3-phosphatase, EC 3.1.3.2, 3.1.3.21
   Glycerol 3-phosphate + H2O → Glycerol + Phosphate  (cytosol)
   Genes: ybiV

71. Aldehyde dehydrogenase (butanal, NAD)
   Butanal + H2O + NAD+ → Butyrate (n-C4:0) + 2 H+ + NADH  (cytosol)

72. Acetyl-CoA:butyrate-CoA transferase, EC 2.8.3.8
   Acetyl-CoA + Butyrate (n-C4:0) → Acetate + Butanoyl-CoA  (cytosol)
   Genes: atoD and atoA

73. Allose kinase, EC 2.7.1.55
   D-Allose + ATP → ADP + D-Allose 6-phosphate + H+  (cytosol)
   Genes: alsK

74. Allose 6-phosphate isomerase, EC 5.3.1.6
   D-Allose 6-phosphate ⇌ Allulose 6-phosphate  (cytosol)
   Genes: rpiB

75. L-ascorbate 6-phosphate lactonase, EC 3.1.1.-
   L-ascorbate-6-phosphate + H2O → 3-keto-L-gulonate-6-phosphate + H+  (cytosol)
   Genes: ulaG

76. 3-keto-L-gulonate 6-phosphate decarboxylase, EC 4.1.1.85
   3-keto-L-gulonate-6-phosphate + H+ → CO2 + L-Xylulose 5-phosphate  (cytosol)
   Genes: ulad or sgbH

77. L-xylulose 5-phosphate 3-epimerase, EC 5.-.-.-, 5.1.3.22
   L-Xylulose 5-phosphate → L-Ribulose 5-phosphate  (cytosol)
   Genes: ulae

78. L-ribulose-phosphate 4-epimerase, EC 5.1.3.4
   L-Ribulose 5-phosphate ⇌ D-Xylulose 5-phosphate  (cytosol)
   Genes: ulaF or sgbE or arad

79. Altronate hydrolase, EC 4.2.1.7
   D-Altronate → 2-Dehydro-3-deoxy-D-gluconate + H2O  (cytosol)
   Genes: uxaA

80. 2-dehydro-3-deoxygluconokinase, EC 2.7.1.45, 2.7.1.178
   2-Dehydro-3-deoxy-D-gluconate + ATP → 2-Dehydro-3-deoxy-D-gluconate 6-phosphate + ADP + H+  (cytosol)
   Genes: kdgK

81. Cytidine hydrolase, EC 3.2.2.3, 3.2.2.8
   Cytidine + H2O → Cytosine + D-Ribose  (cytosol)
   Genes: rihB or rihA or rihC

82. 2,3-diaminopropionate amonnia lyase, EC 4.3.1.15
   2,3-diaminopropionate + H2O → 2 Ammonium + Pyruvate  (cytosol)
   Genes: ygex

83. Diacetylchitobiose-6-phosphate hydrolase
   Diacetylchitobiose-6-phosphate + H2O → N-Acetyl-D-glucosamine 6-phosphate + N-Acetyl-D-glucosamine  (cytosol)
   Genes: chbF

84. Dihydropteridine reductase, EC 1.5.1.34
   6,7-Dihydropteridine + 3 H+ + NADPH → NADP+ + 5,6,7,8-tetrahydropteridine  (cytosol)
   Genes: nfsB Closed in the default model.

85. Dihydropteridine reductase (NADH), EC 1.5.1.34
   6,7-Dihydropteridine + 3 H+ + NADH → NAD+ + 5,6,7,8-tetrahydropteridine  (cytosol)
   Genes: nfsB Closed in the default model.

86. 2,5-diketo-D-gluconate reductase
   2,5-diketo-D-gluconate + H+ + NADPH → 2-Dehydro-L-gulonate + NADP+  (cytosol)
   Genes: dkgB or dkgA

87. 2-Dehydro-L-gulonate reductase to gluconate (NADH)
   2-Dehydro-L-gulonate + H+ + NADH → D-Gluconate + NAD+  (cytosol)
   Genes: ghrB

88. 5-dehydro-D-gluconate reductase, EC 1.1.1.69
   5-Dehydro-D-gluconate + H+ + NADPH ⇌ D-Gluconate + NADP+  (cytosol)
   Genes: idnO

89. Gluconokinase, EC 2.7.1.12
   ATP + D-Gluconate → 6-Phospho-D-gluconate + ADP + H+  (cytosol)
   Genes: idnK or gntK

90. 2-Dehydro-L-gulonate reductase to gluconate (NADPH)
   2-Dehydro-L-gulonate + H+ + NADPH → D-Gluconate + NADP+  (cytosol)
   Genes: ghrB

91. 2-dehydro-L-gulonate reductase (NADH)
   2-Dehydro-L-gulonate + H+ + NADH → L-Idonate + NAD+  (cytosol)
   Genes: ghrB

92. L-idonate 5-dehydrogenase, EC 1.1.1.264, 1.1.1.366
   5-Dehydro-D-gluconate + H+ + NADH ⇌ L-Idonate + NAD+  (cytosol)
   Genes: idnD

93. 2-dehydro-L-gulonate reductase (NADPH)
   2-Dehydro-L-gulonate + H+ + NADPH → L-Idonate + NADP+  (cytosol)
   Genes: ghrB

94. 2,5-diketo-D-gluconate reductase (NADH)
   2,5-diketo-D-gluconate + H+ + NADH → 5-Dehydro-D-gluconate + NAD+  (cytosol)
   Genes: ghrB

95. L-indonate 5-dehydrogenase (NADP), EC 1.1.1.264
   5-Dehydro-D-gluconate + H+ + NADPH → L-Idonate + NADP+  (cytosol)
   Genes: idnD

96. 2,5-diketo-D-gluconate reductase (NADPH), EC 1.1.1.215
   2,5-diketo-D-gluconate + H+ + NADPH → 5-Dehydro-D-gluconate + NADP+  (cytosol)
   Genes: ghrB

97. 2,3 dioxo-L-gulonate reductase, EC 1.1.1.130
   2,3-Dioxo-L-gulonate + H+ + NADH → 3-Dehydro-L-gulonate + NAD+  (cytosol)
   Genes: yiaK

98. 3-keto-L-gulonate kinase, EC 2.7.1.53
   3-Dehydro-L-gulonate + ATP → 3-keto-L-gulonate-6-phosphate + ADP + H+  (cytosol)
   Genes: lyx

99. D(-)-tartrate dehydratase, EC 4.2.1.81
   D-tartrate → H2O + Oxaloacetate  (cytosol)
   Genes: fumA

100. L-fucose isomerase, EC 5.3.1.3
   L-Fucose ⇌ L-fuculose  (cytosol)
   Genes: fucI

101. L-fuculokinase, EC 2.7.1.51
   ATP + L-fuculose → ADP + L-Fuculose 1-phosphate + H+  (cytosol)
   Genes: fucK

102. L-arabinose isomerase, EC 5.3.1.4, 5.3.1.5
   L-Arabinose ⇌ L-Ribulose  (cytosol)
   Genes: araA

103. L-ribulokinase (L-ribulose), EC 2.7.1.16
   ATP + L-Ribulose → ADP + H+ + L-Ribulose 5-phosphate  (cytosol)
   Genes: araB

104. Fructose-1-phosphate kinase, EC 2.7.1.56
   ATP + D-Fructose 1-phosphate → ADP + D-Fructose 1,6-bisphosphate + H+  (cytosol)
   Genes: fruK

105. Glycerol-2-phosphate phosphatase, EC 3.1.3.19
   Glycerol 2-phosphate + H2O → Glycerol + Phosphate  (cytosol)
   Genes: suhB

106. Glycerol 2-phosphate phosphatase (periplasmic), EC 3.1.3.19
   Glycerol 2-phosphate + H2O → Glycerol + Phosphate  (periplasm)
   Genes: aphA

107. Glucarate dehydratase, EC 4.2.1.40
   D-Glucarate → 5-Dehydro-4-deoxy-D-glucarate + H2O  (cytosol)
   Genes: gudX or gudD

108. 5-dehydro-4-deoxyglucarate aldolase, EC 4.1.2.20
   5-Dehydro-4-deoxy-D-glucarate → 2-Hydroxy-3-oxopropanoate + Pyruvate  (cytosol)
   Genes: garL

109. Hydroxypyruvate isomerase, EC 5.3.1.22
   Hydroxypyruvate ⇌ 2-Hydroxy-3-oxopropanoate  (cytosol)
   Genes: hyi

110. Tartronate semialdehyde reductase, EC 1.1.1.60
   2-Hydroxy-3-oxopropanoate + H+ + NADH ⇌ (R)-Glycerate + NAD+  (cytosol)
   Genes: glxR or garR

111. Galactitol-1-phosphate dehydrogenase, EC 1.1.1.251
   Galactitol 1-phosphate + NAD+ ⇌ H+ + NADH + D-Tagatose 6-phosphate  (cytosol)
   Genes: gatD

112. Phosphofructokinase, EC 2.7.1.11, 2.7.1.144, 2.7.1.56
   ATP + D-Tagatose 6-phosphate → ADP + H+ + D-Tagatose 1,6-biphosphate  (cytosol)
   Genes: pfkA

113. Hydroxypyruvate reductase (NADH), EC 1.1.1.26, 1.1.1.29, 1.1.1.81
   H+ + Hydroxypyruvate + NADH → (R)-Glycerate + NAD+  (cytosol)
   Genes: ghrA or ghrB

114. Hydroxypyruvate reductase (NADPH), EC 1.1.1.79, 1.1.1.81
   H+ + Hydroxypyruvate + NADPH → (R)-Glycerate + NADP+  (cytosol)
   Genes: ghrA or ghrB

115. Galactarate dehydratase, EC 4.2.1.42
   D-Galactarate → 5-Dehydro-4-deoxy-D-glucarate + H2O  (cytosol)
   Genes: garD

116. Glucuronate isomerase (D-glucuronate), EC 5.3.1.12
   D-Glucuronate ⇌ D-Fructuronate  (cytosol)
   Genes: uxac

117. Mannonate oxidoreductase, EC 1.1.1.57
   D-Mannonate + NAD+ ⇌ D-Fructuronate + H+ + NADH  (cytosol)
   Genes: uxuB

118. Glucuronate isomerase (D-galacturonate), EC 5.3.1.12
   D-Galacturonate ⇌ D-Tagaturonate  (cytosol)
   Genes: uxac

119. Tagaturonate reductase, EC 1.1.1.58
   D-Altronate + NAD+ ⇌ H+ + NADH + D-Tagaturonate  (cytosol)
   Genes: uxaB

120. Acetyl-CoA:hexanoate-CoA transferase, EC 2.8.3.8
   Acetyl-CoA + Hexanoate (n-C6:0) → Acetate + Hexanoyl-CoA (n-C6:0CoA)  (cytosol)
   Genes: atoD and atoA

121. L-galactonate oxidoreductase, EC 1.1.1.
   L-Galactonate + NAD+ → H+ + NADH + D-Tagaturonate  (cytosol)
   Genes: yjjN

122. Galactonate dehydratase, EC 4.2.1.140, 4.2.1.6
   D-Galactonate → 2-Dehydro-3-deoxy-D-galactonate + H2O  (cytosol)
   Genes: dgoD

123. 2-dehydro-3-deoxygalactonokinase, EC 2.7.1.58, 2.7.1.178
   2-Dehydro-3-deoxy-D-galactonate + ATP → 2-Dehydro-3-deoxy-D-galactonate 6-phosphate + ADP + H+  (cytosol)
   Genes: dgoK

124. Aldose-1-epimerase, EC 5.1.3.3
   Beta D-Galactose → D-Galactose  (periplasm)
   Genes: galM

125. A-galactosidase (melibiose), EC 3.2.1.22
   H2O + Melibiose → D-Galactose + D-Glucose  (cytosol)
   Genes: melA

126. Galactokinase, EC 2.7.1.6
   ATP + D-Galactose ⇌ ADP + Alpha-D-Galactose 1-phosphate + H+  (cytosol)
   Genes: wcaK or galK

127. B-galactosidase, EC 3.2.1.23, 3.2.1.108
   H2O + Lactose → D-Galactose + D-Glucose  (cytosol)
   Genes: lacZ

128. B-galactosidase, EC 3.2.1.23, 3.2.1.108
   H2O + Lactose → D-Galactose + D-Glucose  (periplasm)
   Genes: bglX

129. Lyxose isomerase, EC 5.3.1.-
   L-Lyxose → L-Xylulose  (cytosol)
   Genes: rhaA

130. L-xylulokinase, EC 2.7.1.53
   ATP + L-Xylulose → ADP + H+ + L-Xylulose 5-phosphate  (cytosol)
   Genes: araB or lyx

131. Malate decarboxylating oxidoreductase (decarboxylating), EC 1.1.1.83
   D-Malate + NAD+ → CO2 + NADH + Pyruvate  (cytosol)
   Genes: dmlA

132. D-mannonate hydrolyase, EC 4.2.1.8
   D-Mannonate → 2-Dehydro-3-deoxy-D-gluconate + H2O  (cytosol)
   Genes: uxuA

133. 2-Oxobutanoate formate lyase, EC 2.3.1.54
   2-Oxobutanoate + CoA → Formate + Propanoyl-CoA  (cytosol)
   Genes: ((pflA and tdcE) and yfiD) or (pflA and tdcE)

134. Formyl-CoA Transferase, EC 2.8.3.16
   Formyl-CoA(4-) + Oxalate ⇌ Formate + Oxalyl-CoA  (cytosol)
   Genes: frc

135. Oxalyl-CoA decarboxylase, EC 4.1.1.8
   H+ + Oxalyl-CoA → CO2 + Formyl-CoA(4-)  (cytosol)
   Genes: oxc

136. Phytase (periplasm)
   6 H2O + Myo-Inositol hexakisphosphate → Myo-Inositol + 6 Phosphate  (periplasm)
   Genes: appA

137. Phosphomannomutase, EC 5.4.2.8
   D-Mannose 1-phosphate ⇌ D-Mannose 6-phosphate  (cytosol)
   Genes: cpsG

138. Mannose 6-phosphate phosphatase
   H2O + D-Mannose 6-phosphate → D-Mannose + Phosphate  (cytosol)
   Genes: ybiV

139. Hexokinase (D-mannose:ATP), EC 2.7.1.1, 2.7.1.7
   ATP + D-Mannose → ADP + H+ + D-Mannose 6-phosphate  (cytosol)

140. Phosphopentomutase 2 (deoxyribose), EC 5.4.2.7
   2-Deoxy-D-ribose 1-phosphate ⇌ 2-Deoxy-D-ribose 5-phosphate  (cytosol)
   Genes: deoB

141. Deoxyribose-phosphate aldolase, EC 4.1.2.4
   2-Deoxy-D-ribose 5-phosphate → Acetaldehyde + Glyceraldehyde 3-phosphate  (cytosol)
   Genes: deoC

142. Aldehyde dehydrogenase (acetaldehyde, NADP), EC 1.2.1.4, 1.2.1.-, 1.2.1.5
   Acetaldehyde + H2O + NADP+ → Acetate + 2 H+ + NADPH  (cytosol)
   Genes: aldB

143. Ribose 1-phosphokinase
   ATP + Alpha-D-Ribose 1-phosphate → ADP + H+ + D-Ribose 1,5-bisphosphate  (cytosol)

144. Ribose-1,5-bisphosphokinase, EC 2.7.4.23
   ATP + D-Ribose 1,5-bisphosphate → ADP + 5-Phospho-alpha-D-ribose 1-diphosphate  (cytosol)
   Genes: phnN

145. Ribose 5-phosphate phosphatase
   H2O + Alpha-D-Ribose 5-phosphate → Phosphate + D-Ribose  (periplasm)
   Genes: aphA

146. L-rhamnose isomerase, EC 5.3.1.14
   L-Rhamnose ⇌ L-Rhamnulose  (cytosol)
   Genes: rhaA

147. Rhamnulokinase, EC 2.7.1.5
   ATP + L-Rhamnulose → ADP + H+ + L-Rhamnulose 1-phosphate  (cytosol)
   Genes: rhaB

148. L(+)-tartrate dehydratase, EC 4.2.1.32
   L-tartrate → H2O + Oxaloacetate  (cytosol)
   Genes: ttdA and ttdB

149. Taurine dioxygenase, EC 1.14.11.17
   2-Oxoglutarate + O2 + Taurine → Aminoacetaldehyde + CO2 + H+ + Sulfite + Succinate  (cytosol)
   Genes: tauD

150. UDP-N-acetyl-D-galactosamine pyrophosphohydrolase (periplasm), EC 3.6.1.45
   H2O + UDP-N-acetyl-D-galactosamine → N-Acetyl-D-galactosamine 1-phosphate + 2 H+ + UMP  (periplasm)
   Genes: ushA

151. N-acetyl-D-galactosamine 1-phosphatase (periplasm), EC 3.1.3.10
   N-Acetyl-D-galactosamine 1-phosphate + H2O → N-Acetyl-D-galactosamine + Phosphate  (periplasm)

152. UDP-N-acetyl-D-glucosamine pyrophosphohydrolase (periplasm), EC 3.6.1.45
   H2O + UDP-N-acetyl-D-glucosamine → N-Acetyl-D-glucosamine 1-phosphate + 2 H+ + UMP  (periplasm)
   Genes: ushA

153. N-acetyl-D-glucosamine 1-phosphatase (periplasm), EC 3.1.3.10
   N-Acetyl-D-glucosamine 1-phosphate + H2O → N-Acetyl-D-glucosamine + Phosphate  (periplasm)

154. Alpha,alpha-trehalase (periplasm), EC 3.2.1.28
   H2O + Trehalose → 2 D-Glucose  (periplasm)
   Genes: treA

155. UDPgalactose pyrophosphohydrolase, EC 3.6.1.45
   H2O + UDPgalactose → Alpha-D-Galactose 1-phosphate + 2 H+ + UMP  (periplasm)
   Genes: ushA

156. D-galactose 1-phosphatase, EC 3.1.3.94
   Alpha-D-Galactose 1-phosphate + H2O → D-Galactose + Phosphate  (periplasm)
   Genes: agp

157. UDPglucose pyrophosphohydrolase, EC 3.6.1.8, 3.6.1.45, 3.6.1.9
   H2O + UDPglucose → D-Glucose 1-phosphate + 2 H+ + UMP  (periplasm)
   Genes: ushA

158. UDP-D-glucuronate pyrophosphohydrolase (periplasm)
   H2O + UDP-D-glucuronate → D-Glucuronate 1-phosphate + 2 H+ + UMP  (periplasm)
   Genes: ushA

159. Glucuronate 1-phosphate phosphatase (periplasm)
   D-Glucuronate 1-phosphate + H2O → D-Glucuronate + Phosphate  (periplasm)

160. Phosphoglycolate phosphatase, EC 3.1.3.18
   2-Phosphoglycolate + H2O → Glycolate + Phosphate  (cytosol)
   Genes: gph

161. Glycolate oxidase
   Glycolate + Ubiquinone-8 → Glyoxylate + Ubiquinol-8  (cytosol)
   Genes: glcD and glcF and glcE

162. Glycolate oxidase
   Glycolate + Menaquinone 8 → Glyoxylate + Menaquinol 8  (cytosol)
   Genes: glcD and glcF and glcE

163. Glycolate oxidase
   2-Demethylmenaquinone 8 + Glycolate → 2-Demethylmenaquinol 8 + Glyoxylate  (cytosol)
   Genes: glcD and glcF and glcE

164. Uridine hydrolase, EC 3.2.2.3
   H2O + Uridine → D-Ribose + Uracil  (cytosol)
   Genes: rihB or rihA or rihC

165. D Tagatose 1 phosphate kinase
   ATP + D-Tagatose-1-phosphate → ADP + H+ + D-Tagatose 1,6-biphosphate  (cytosol)
   Genes: pfkB

166. Xylose isomerase, EC 5.3.1.5
   D-Xylose ⇌ D-Xylulose  (cytosol)
   Genes: xylA

167. Xylulokinase, EC 2.7.1.17
   ATP + D-Xylulose → ADP + H+ + D-Xylulose 5-phosphate  (cytosol)
   Genes: araB or xylB

168. Arginine deiminase, EC 3.5.3.6
   L-Arginine + H2O → L-Citrulline + Ammonium  (cytosol)
   Genes: LF82_717

169. Chitobiose-6-phosphate hydrolase
   Chitobiose-6-phosphate + H2O → N-Acetyl-D-glucosamine 6-phosphate + N-Acetyl-D-glucosamine  (cytosol)
   Genes: chbF Closed in the default model.

170. Salicin hydrolase, EC 3.2.1.21
   H2O + Salicin → 2-(Hydroxymethyl)phenol + D-Glucose  (cytosol)
   Genes: LF82_253

171. Cellobiose hydrolase, EC 3.2.1.86
   Cellobiose 6 phosphate → D-Glucose 6-phosphate + D-Glucose  (cytosol)
   Genes: LF82_253

172. Cellobiose hydrolase, EC 3.2.1.21, 3.2.1.74
   Cellobiose → 2 D-Glucose  (cytosol)
   Genes: LF82_253

173. L-fucose isomerase, EC 5.3.1.3
   D Arabinose ⇌ D-Ribulose  (cytosol)
   Genes: fucI

174. Galactosamine-6-phosphate isomerase
   N Acetyl D galactosamine 6 phosphate → D-Tagatose 6-phosphate  (cytosol)
   Genes: agaI

Subsystem: Alternate Carbon Metabolism